Kinetic measurements of one enzymatic reaction
Clostridium purinolyticum: enzyme. Source: Cofactor determination and spectroscopic characterization of the selenium-dependent purine hydroxylase from Clostridium purinolyticum (PMID 14503889).
  forward direction; pH 7.75, 25 °C; concentration(2-Hydroxypurine) 0.001 M, concentration(NADP+) 0.001 M, kcat 146 s^-1, kcat/Km(2-Hydroxypurine) 1.3e+06 M^-1 s^-1, Km(2-Hydroxypurine) 0.000117 M

Reaction: NADP+ + 2-Hydroxypurine <-> H+ + NADPH + Xanthine (SABIO-RK)
MetaNetX Reaction: MNXR141718